Automatic matches of the figure's words to Homo sapiens gene names (unchecked): PLG, AKT1, AKT3, AKT2, GRB2, LAP, SMAD2, SMAD3, CDH17, EGF, EGFR, MTOR

Caption: Schema of integrin αvβ6/TGF-β receptor/uPAR, integrin α2β1/CDH17, integrin α2β1 (or α5β1)/EGFR mediated signal transduction pathways in CRC. Integrin αvβ6 separately interacts with uPAR and TGF-β receptor, initiating intracellular signaling contributes to the activation of transcription factors, such as Ets-1 and SMAD2/3/4 through the FAK/PI3K, RAS/ERK, and SMAD pathways. CDH17 provokes a conformational change in the β1 subunit, activating the downstream FAK/RAS pathway to increase cell adhesion. The crosstalk between integrin α2β1/α5β1 and EGFR can induce PI3K/AKT signaling to promote EMT through stimulating transcription factor snail in CRC cells. On the other hand, integrin α2β1/EGFR also can activate FAK/ERK and PI3K/AKT survival pathway resulting in anoikis resistance in the absence of ECM.
Paper: Roles of Integrins in Gastrointestinal Cancer Metastasis. Sicong Hou, et al. Front Mol Biosci. 2021;8:708779. PMC8634653, F2
Pathway figure: Integrins in Gastrointestinal Cancer Metastasis
